Reaction catalysed:
- squalene = hop-22(29)-ene
Rhea reactions: squalene = hop-22(29)-ene (RHEA:17637)
Pathways recorded on its proteins:
- Secondary metabolite biosynthesis; hopanoid biosynthesis (4)

Swiss-Prot proteins (5 in 5 organisms):
- Alicyclobacillus acidocaldarius subsp. acidocaldarius (strain ATCC 27009 / DSM 446 / BCRC 14685 / JCM 5260 / KCTC 1825 / NBRC 15652 / NCIMB 11725 / NRRL B-14509 / 104-IA) (Bacillus acidocaldarius): shc (P33247)
- Bradyrhizobium diazoefficiens (strain JCM 10833 / BCRC 13528 / IAM 13628 / NBRC 14792 / USDA 110): shc (P54924)
- Schizosaccharomyces japonicus (strain yFS275 / FY16936) (Fission yeast): shc1 (B6K412)
- Sinorhizobium fredii (strain NBRC 101917 / NGR234): shc (P55348)
- Zymomonas mobilis subsp. mobilis (strain ATCC 31821 / ZM4 / CP4): shc (P33990)

This is EC 5.4.99.17, squalene--hopene cyclase.
Class: Isomerases (EC 5.-.-.-) > Intramolecular transferases (EC 5.4.-.-) > Transferring other groups (EC 5.4.99.-)
Comments:
- The enzyme also produces the cyclization product hopan-22-ol by addition of water (cf. EC 4.2.1.129).
- Hopene and hopanol are formed at a constant ratio of 5:1.
